Mesenchymal stem cells and their derived exosomes to combat Covid–19
Mesenchymal stem cells and their derived exosomes to combat Covid–19. Maryam Yousefi Dehbidi, et al. Rev Med Virol. 2021 Aug 7 ;32(2):e2281. PMC8420536, F3

Natural MSC‐Es have inherent therapeutic effects caused by their cargoes. They can modulate immune responses and reverse tissue damages. (a) MSC‐Es can increase blood oxygen saturation and decrease lung severity score, neutrophil accumulation, fibrin score, and alveolar wall thickness by reversing ALI and ARDS and repairing lung tissue. (b) In addition, they can inhibit cytokine storms by reducing pro‐inflammatory factors and increasing anti‐inflammatory factors. (c) Also, MSC‐E miRNAs re‐regulate signaling pathways. The miR‐182‐5p and miR‐23a‐3p both reduce the IKKβ level that is the NF‐κB pathway initiator by decreasing its synthesis and increasing its ubiquitination respectively. The up‐regulation of the Nrf‐2 signaling pathway increases anti‐oxidant release on the other hand
